Relations of Homo sapiens SHISAL1 in Comparative Toxicogenomics Database, through Pathway Commons
This database curates links between chemicals and genes. Its gene-to-gene pairs are inferred by rule, often only because both genes are linked to the same chemical, so the cited papers may not show a direct effect.

SHISAL1 has its expression controlled by NOG [PMID 27188386]; TGFB1 [PMID 30165855].
SHISAL1 has its state changed by AQP7 [PMID 11972053, 32406909]; AQP9 [PMID 11972053, 19341753, 32406909]; AS3MT [PMID 28537708, 32406909]; CTSL [PMID 23968587, 32406909]; GSTO1 [PMID 16930657, 32406909]; PNP [PMID 12928150, 19248796, 32406909]; SLCO1B1 [PMID 16479312, 32406909].
SHISAL1 is affected by 17beta-estradiol [PMID 30165855]; 2,3,7,8-tetrachlorodibenzodioxine [PMID 30096437]; Aflatoxin B2 alpha [PMID 30157460]; N-methyl-4-phenylpyridinium [PMID 24810058]; S-(1,2-dichlorovinyl)-L-cysteine [PMID 35811015]; aflatoxin B1 [PMID 27153756, 30157460]; arsenite(3-) [PMID 32406909]; belinostat [PMID 26272509, 27188386]; benzo[a]pyrene [PMID 22316170, 27901495, 30157460]; benzo[e]pyrene [PMID 30157460]; carbamazepine [PMID 25979313]; cyclosporin A [PMID 27989131]; dorsomorphin [PMID 27188386]; doxorubicin [PMID 29803840]; entinostat [PMID 26272509, 27188386]; lead(0) [PMID 28903495]; mercury dibromide [PMID 26272509, 27188386]; methapyrilene [PMID 30157460]; nickel atom [PMID 24768652, 25583101]; nickel sulfate [PMID 22714537]; p-chloromercuribenzoic acid [PMID 26272509, 27188386]; pentanal [PMID 26079696]; phenylmercury acetate [PMID 26272509, 27188386]; sunitinib [PMID 31533062]; temozolomide [PMID 31758290].
SHISAL1 is affected by trichostatin A [PMID 24935251]; triclosan [PMID 30510588]; valproic acid [PMID 23179753, 24383497, 25979313, 26272509, 27188386, 28001369 and 1 more]; vorinostat [PMID 26272509, 27188386].
SHISAL1 is in a complex with G3BP1.